Vancomycin biosynthetic gene cluster (DoBISCUIT) (part 3 of 3)

Organism: Amycolatopsis orientalis; strain ATCC 19795 (=NBRC 12806)

- hmo (Vanco_00260, HE589771 55035-56111, +): putative 4-hydroxymandelate oxidase. Hpg; 2.1 modification addition of extender units; EC 1.1.3.46
  PMID 11137816: Biosynthesis of L-p-hydroxyphenylglycine, a non-proteinogenic amino acid constituent of peptide antibiotics. (Chem Biol. , 2000) PMID 12240298: Characterisation of a hydroxymandelate oxidase involved in the biosynthesis of two unusual amino acids occurring in the vancomycin group of antibiotics. (Chem Commun (Camb). , 2001) Curator's comment: BLAST id85% Amycolatopsis orientalis PCZA361.2 --- [PMID: 11137816](2000) L-p-hydroxyphenylglycine(Hpg)はvancomycinグループの抗生物質のaglyconeで構造的役割をする。L-p-hydroxyphenylglycineを生合成する経路に提唱された酵素の特徴づけを、chloroeremomycin生合成gene clusterのタンパクで確認している。 Hmo(ORF22)をmaltose binding protein (MBP)とのfusion proteinとしてクローニングし、活性測定に使用。反応産物はHPLCのretention timeの一致で判断されている。 Hmoにより、D,L-p-hydroxymandelateの半分がp-hydroxybenzoylformateへと変換された。 D- and L-mandelateを基質とすると、L-mandelateのみがbenzoylformateへと変換された。 以上から拡大解釈して、Hmoの基質にL-p-hydroxymandelateを割り当てた。 p-hydroxyphenylpyruvateはHmoによって変換されず、HmaS(ORF21)とHmoの両方があるときにp-hydroxybenzoylformateまで変換された。この論文で、HmaSはp-hydroxyphenylpyruvate → p-hydroxymandelateへの変換を触媒することが確認されている。 prephenate ↓ prephenate dehydrogenase (ORF1) p-hydroxyphenylpyruvate ↓ 4-hydroxymandelate synthase (ORF21, HmaS) L-p-hydroxymandelate ↓ L-p-hydroxymandelate oxidase (ORF22, Hmo) p-hydroxybenzoylformate ↓ L-p-hydroxyphenylglycine transaminase (ORF17, HpgT) L-p-hydroxyphenylglycine --- [PMID: 12240298] (2001) chloroeremomycin gene cluster由来ORF22がクローニング、発現、精製された。このタンパクは、4-hydroxymandelic acid または 3,5-dihydroxymandelic acidを基質として、対応するケト酸を産生することが確認された。 
- ORF100 (Vanco_00270, HE589771 56142-57494, +): putative transporter. 4.3 transport
  PMID 24884615: Complete genome sequence and comparative genomic analyses of the vancomycin-producing Amycolatopsis orientalis. (BMC Genomics. , 2014) Curator's comment: BLAST id81% Amycolatopsis orientalis HCCB10007_(AORI_1497) vancomycinの大量産生に使用されているA. orientalis ATCC 43491由来工業用菌株HCCB10007の完全ゲノムシークエンス。そこからvcm cluster(AORI_1471-1505)を同定し、いくつかの遺伝子のmutantsを作製してin vivo機能を特徴づけている。 AORI_1497(gene nameなし): Antipoter このORFに関しては配列解析のみ。 ACC Q939X8 NITE Balhi_00270 PmId PMID 21690280: Self-resistance and cell wall composition in the glycopeptide producer Amycolatopsis balhimycina. (Antimicrob Agents Chemother. , 2011) Curator's comment: BLAST id80% Amycolatopsis balhimycina Putative antiporter orf7に相当するentry. balhimycin生合成gene cluster内でグリコペプチド耐性に関与するかもしれない遺伝子として、orf7, vnlR, vnlS, vanYbを同定。 orf7はNa+/H+ antiporter geneに50%以上の相同性あり。 しかしorf7のin-frame deletion mutantは、balhimycinの産生と耐性に影響しなかった。 Family/Domain FD IPR006153 Curator's comment: [IPR006153] Cation/H+ exchanger (Domain) Molecular Function GO:0015299 solute:proton antiporter activity
- vcaA (Vanco_00280, HE589771 57923-59338, +): putative dTDP-4-keto-6-deoxy-D-glucose 2,3-dehydratase. L-vancosamine; 2.3 modification addition of sugar moiety
  PMID 24884615: Complete genome sequence and comparative genomic analyses of the vancomycin-producing Amycolatopsis orientalis. (BMC Genomics. , 2014) Curator's comment: BLAST id86% Amycolatopsis orientalis HCCB10007_(AORI_1498) vancomycinの大量産生に使用されているA. orientalis ATCC 43491由来工業用菌株HCCB10007の完全ゲノムシークエンス。そこからvcm cluster(AORI_1471-1505)を同定し、いくつかの遺伝子のmutantsを作製してin vivo機能を特徴づけている。 AORI_1498(vcaA): Oxidase このORFに関しては配列解析のみ。 Figure 5ではVasAとされていて、dTDP-L-vancosamineの生合成に割り当てられている。 ACC O52793 NITE Chlor_00240 PmId PMID 11035791: Deoxysugars in glycopeptide antibiotics: enzymatic synthesis of TDP-L-epivancosamine in chloroeremomycin biosynthesis. (Proc Natl Acad Sci U S A. , 2000) PMID 23473392: Structure of EvaA: a paradigm for sugar 2,3-dehydratases. (Biochemistry. , 2013) Curator's comment: BLAST id87% Amycolatopsis orientalis (Nocardia orientalis) PCZA361.3 ORF23(EvaA)に相当するentry. --- [PMID: 11035791](2000) dTDP-4-keto-6-deoxy-D-glucoseからdTDP-L-epivancosamineを生合成する5つの酵素を、E.coliで発現・精製し、特徴づけしている。 ORF23はdTDP-6-deoxy-4-keto-D-glucoseを基質として、2,6-dideoxy-3,4-diketo-dTDP sugarの分解化合物をもたらした。ORF23とORF25の組み合わせは、C-3アミノ基がequatorialなdTDP-3-amino-2,3,6-trideoxy-D-threo-hexopyranos-4-uloseをもたらした。 すべての結果から提唱されている経路は次の通り。 dTDP-4-keto-6-deoxy-D-glucose ↓ ORF23(EvaA): C-2 deoxygenation ↓ ORF25(EvaB): C-3 amination dTDP-3-amino-2,3,6-trideoxy-D-threo-hexopyranos-4-ulose ↓ ORF14(EvaC): C-3 methylation dTDP-3-amino-2,3,6-trideoxy-3-C-methyl-D-erythro-hexopyranos-4-ulose ↓ ORF26(EvaD): C-5 epimerization ↓ O
- vcaE (Vanco_00290, HE589771 59340-60317, +): putative dTDP-hexose C-4 ketoreductase. L-vancosamine axial-OH; 2.3 modification addition of sugar moiety
  PMID 24884615: Complete genome sequence and comparative genomic analyses of the vancomycin-producing Amycolatopsis orientalis. (BMC Genomics. , 2014) Curator's comment: BLAST id75% Amycolatopsis orientalis HCCB10007_(AORI_1499) vancomycinの大量産生に使用されているA. orientalis ATCC 43491由来工業用菌株HCCB10007の完全ゲノムシークエンス。そこからvcm cluster(AORI_1471-1505)を同定し、いくつかの遺伝子のmutantsを作製してin vivo機能を特徴づけている。 AORI_1499(vcaE): Reductase このORFに関しては配列解析のみ。 Figure 5ではVasEとされていて、dTDP-L-vancosamineの生合成に割り当てられている。 ACC O52794 NITE Chlor_00250 PmId PMID 11035791: Deoxysugars in glycopeptide antibiotics: enzymatic synthesis of TDP-L-epivancosamine in chloroeremomycin biosynthesis. (Proc Natl Acad Sci U S A. , 2000) Curator's comment: BLAST id78% Amycolatopsis orientalis (Nocardia orientalis) PCZA361.4 ORF24(EvaE)に相当するentry. dTDP-4-keto-6-deoxy-D-glucoseからdTDP-L-epivancosamineを生合成する5つの酵素を、E.coliで発現・精製し、特徴づけしている。 ORF26でdTDP-3-amino-2,3,6-trideoxy-3-C-methyl-D-erythro-hexopyranos-4-uloseを反応させると、分子量は変わらないがchromatographyだと明らかに異なる化合物をもたらしたことから、ORF26はC-5 epimeraseとして機能すると予測された。C-5での重水素の取り込みで、これを確認している。 さらにORF24と補助基質NADPHを追加して反応させると、dTDP-L-epivancosamineが得られた。 すべての結果から提唱されている経路は次の通り。 dTDP-4-keto-6-deoxy-D-glucose ↓ ORF23(EvaA): C-2 deoxygenation ↓ ORF25(EvaB): C-3 amination dTDP-3-amino-2,3,6-trideoxy-D-threo-hexopyranos-4-ulose ↓ ORF14(EvaC): C-3 methylation dTDP-3-amino-2,3,6-trideoxy-3-C-methyl-D-erythro-hexopyranos-4-ulose ↓ ORF26(EvaD): C-5 epimerization ↓ ORF24(EvaE): C-4 ketoreduction dTDP-L-epivancosamine
- vcaB (Vanco_00300, HE589771 60314-61423, +): putative dTDP-hexose C-3 aminotransferase. L-vancosamine; 2.3 modification addition of sugar moiety; EC 2.6.1.-
  PMID 24884615: Complete genome sequence and comparative genomic analyses of the vancomycin-producing Amycolatopsis orientalis. (BMC Genomics. , 2014) Curator's comment: BLAST id93% Amycolatopsis orientalis HCCB10007_(AORI_1500) vancomycinの大量産生に使用されているA. orientalis ATCC 43491由来工業用菌株HCCB10007の完全ゲノムシークエンス。そこからvcm cluster(AORI_1471-1505)を同定し、いくつかの遺伝子のmutantsを作製してin vivo機能を特徴づけている。 AORI_1500(vcaB): Aminotransferase このORFに関しては配列解析のみ。 Figure 5ではVasBとされていて、dTDP-L-vancosamineの生合成に割り当てられている。 ACC O52807 NITE Chlor_00260 PmId PMID 11035791: Deoxysugars in glycopeptide antibiotics: enzymatic synthesis of TDP-L-epivancosamine in chloroeremomycin biosynthesis. (Proc Natl Acad Sci U S A. , 2000) Curator's comment: BLAST id89% Amycolatopsis orientalis (Nocardia orientalis) PCZA361.5 ORF25(EvaB)に相当するentry. dTDP-4-keto-6-deoxy-D-glucoseからdTDP-L-epivancosamineを生合成する5つの酵素を、E.coliで発現・精製し、特徴づけしている。 ORF23はdTDP-6-deoxy-4-keto-D-glucoseを基質として、2,6-dideoxy-3,4-diketo-dTDP sugarの分解化合物をもたらした。ORF23とORF25の組み合わせは、C-3アミノ基がequatorialなdTDP-3-amino-2,3,6-trideoxy-D-threo-hexopyranos-4-uloseをもたらした。 ORF25の補酵素としてPLPを使用。amino donorとして6つのアミノ酸を調査し、L-Gluが好まれた補助基質であると同定した。 すべての結果から提唱されている経路は次の通り。 dTDP-4-keto-6-deoxy-D-glucose ↓ ORF23(EvaA): C-2 deoxygenation ↓ ORF25(EvaB): C-3 amination dTDP-3-amino-2,3,6-trideoxy-D-threo-hexopyranos-4-ulose ↓ ORF14(EvaC): C-3 methylation dTDP-3-amino-2,3,6-trideoxy-3-C-methyl-D-erythro-hexopyranos-4-ulose ↓ ORF26(EvaD): C-5 epimerization ↓ ORF24(EvaE): C-4 ketoreduction dTDP-L-epivanco
- vcaD (Vanco_00310, HE589771 61447-62064, +): putative dTDP-3-amino-4-keto-2,3,6-trideoxy-3-C-methyl-D-glucose 5-epimerase. L-vancosamine; 2.3 modification addition of sugar moiety; EC 5.1.3.-
  PMID 24884615: Complete genome sequence and comparative genomic analyses of the vancomycin-producing Amycolatopsis orientalis. (BMC Genomics. , 2014) Curator's comment: BLAST id84% Amycolatopsis orientalis HCCB10007_(AORI_1501) vancomycinの大量産生に使用されているA. orientalis ATCC 43491由来工業用菌株HCCB10007の完全ゲノムシークエンス。そこからvcm cluster(AORI_1471-1505)を同定し、いくつかの遺伝子のmutantsを作製してin vivo機能を特徴づけている。 AORI_1501(vcaD): Epimerase このORFに関しては配列解析のみ。 Figure 5ではVasDとされていて、dTDP-L-vancosamineの生合成に割り当てられている。 ACC O52806 NITE Chlor_00270 PmId PMID 11035791: Deoxysugars in glycopeptide antibiotics: enzymatic synthesis of TDP-L-epivancosamine in chloroeremomycin biosynthesis. (Proc Natl Acad Sci U S A. , 2000) PMID 12077451: Purification, crystallization and preliminary structural studies of dTDP-4-keto-6-deoxy-glucose-5-epimerase (EvaD) from Amycolatopsis orientalis, the fourth enzyme in the dTDP-L-epivancosamine biosynthetic pathway. (Acta Crystallogr D Biol Crystallogr. , 2002) PMID 15159413: The position of a key tyrosine in dTDP-4-Keto-6-deoxy-D-glucose-5-epimerase (EvaD) alters the substrate profile for this RmlC-like enzyme. (J Biol Chem. , 2004) Curator's comment: BLAST id79% Amycolatopsis orientalis (Nocardia orientalis) PCZA361.16 ORF26(EvaD)に相当するentry. --- [PMID: 11035791](2000) dTDP-4-keto-6-deoxy-D-glucoseからdTDP-L-epivancosamineを生合成する5つの酵素を、E.coliで発現・精製し、特徴づけしている。 ORF26でdTDP-3-amino-2,3,6-trideoxy-3-C-methyl-D-erythro-hexopyranos-4-uloseを反応させると、分子量は変わらないがchromatographyだと明らかに異なる化合物をもたらしたことから、ORF26はC-5
- dpgA (Vanco_00320, HE589771 62154-63272, +): polyketide synthase. type III PKS Dpg; 1.1 PKS
  modules and substrates: C1
  domain order (lower case is inactive): CHS
  PMID 11495926: A polyketide synthase in glycopeptide biosynthesis: the biosynthesis of the non-proteinogenic amino acid (S)-3,5-dihydroxyphenylglycine. (J Biol Chem. , 2001) Curator's comment: BLAST id94% Amycolatopsis balhimycina_dpgA Dihydroxyphenylacetic acid synthase balhimycinのaglycone構成アミノ酸(S)-3,5-dihydroxyphenylglycine(Dpg)の生合成についての報告。 Dpg生合成のためのPKSとしてdpgAを同定。dpgA mutant株はbalhimycin産生を廃止するが、3,5-dihydroxyphenylacetic acidの補充によって回復する。 DpgAを異種性発現したS. lividans株は、新たに3,5-dihydroxyphenylacetic acidを産生。 DpgA発現S. lividansの培養抽出液と放射性基質を用いて活性を測定。基質としてmalonyl-CoAのみを使用し、単独で3,5-dihydroxyphenylacetic acidを合成することが実証された。 dpgAは3つの下流遺伝子(dpgB-D)とオペロン様構造を形成する。4つの遺伝子すべての異種性同時発現は、S. lividansでの3,5-dihydroxyphenylglyoxylic acidの蓄積を導いた。 ACC O52795 NITE Chlor_00280 PmId PMID 11752437: Glycopeptide antibiotic biosynthesis: enzymatic assembly of the dedicated amino acid monomer (S)-3,5-dihydroxyphenylglycine. (Proc Natl Acad Sci U S A. , 2001) PMID 12240210: Biosynthesis of the vancomycin group of antibiotics: characterisation of a type III polyketide synthase in the pathway to (S)-3,5-dihydroxyphenylglycine. (Chem Commun (Camb). , 2001) PMID 14744141: Role of the active site cysteine of DpgA, a bacterial type III polyketide synthase. (Biochemistry. , 2004) PMID 22492619: Chain elongation and cyclization in type III PKS DpgA. (Chembiochem. , 2012) Curator's comment: BLAST id93% Amycolatopsis orientalis (Nocardia orientalis) PCZA361.6 --- [PMID: 11752437](2001) chloroeremomycin産生株A. orientalis NRRL 
- dpgB (Vanco_00330, HE589771 63284-63937, +): putative enoyl-CoA hydratase. Dpg; 2.1 modification addition of extender units; EC 4.2.1.-
  PMID 11752437: Glycopeptide antibiotic biosynthesis: enzymatic assembly of the dedicated amino acid monomer (S)-3,5-dihydroxyphenylglycine. (Proc Natl Acad Sci U S A. , 2001) Curator's comment: BLAST id78% Amycolatopsis orientalis (Nocardia orientalis) PCZA361.7 ORF28, dpgBに相当するentry. --- chloroeremomycin産生株A. orientalis NRRL 18098由来dpgA-D(もともとはORFs 27-30としてリストされたもの)を、E. coliで発現・精製し、酵素活性と産物同定の実験に使用している。 DpgAはmalonyl-CoAから3,5-dihydroxyphenylacetyl-CoA(DPA-CoA)とCoASHを産生。DPA-CoAはかろうじて検出できる程度だが、DpgBを追加すると劇的に産生促進された。DpgB単独ではmalonyl-CoAを基質として活性を持たない。DpgA/DpgBによるmalonyl-CoA利用のkcat and Km値測定あり。 DpgBの代わりにDpgDを加えてもDpgA活性に影響はなかったが、DpgA/DpgBにDpgDを加えるとさらに2倍の増加が見られた。 DpgB and DpgDは、β-hydroxy acyl-CoA基質→α,β-enoyl-CoAsへの可逆的dehydrationを触媒するcrotonase superfamilyのメンバーに似ていることから、いくつかのenoyl-CoA and β-hydroxy acyl-CoA基質でテストされた。crotonyl- and β-methylcrotonyl-CoAでのhydratase活性が検出されたが、kcat値が低かったのでこれらは生理学的基質ではない。Dpg生合成では逆反応のdehydratasesとして働き、DPA-SR(R = DpgA or CoA)へのaromatizationを促進するのかもしれない。 ACC R4SVB0 PmId PMID 24884615: Complete genome sequence and comparative genomic analyses of the vancomycin-producing Amycolatopsis orientalis. (BMC Genomics. , 2014) Curator's comment: BLAST id78% Amycolatopsis orientalis HCCB10007_(AORI_1503) vancomycinの大量産生に使用されているA. orientalis ATCC 43491由来工業用菌株HCCB10007の完全ゲノムシークエンス。そこからvcm cluster(AORI_1471-1505)を同定し、いくつかの遺伝子のmutantsを作製してin vivo機能を特徴づけている。 AORI_1503(dpgB): Isomerase このORFに関しては配列解析のみ。 Figure 5ではL-Dpg合成に割り当てられている。
- dpgC (Vanco_00340, HE589771 63934-65238, +): putative 3,5-dihydroxyphenylacetyl-CoA 1,2-dioxygenase. Dpg; 2.1 modification addition of extender units
  PMID 11752437: Glycopeptide antibiotic biosynthesis: enzymatic assembly of the dedicated amino acid monomer (S)-3,5-dihydroxyphenylglycine. (Proc Natl Acad Sci U S A. , 2001) PMID 15380180: DpgC is a metal- and cofactor-free 3,5-dihydroxyphenylacetyl-CoA 1,2-dioxygenase in the vancomycin biosynthetic pathway. (Chem Biol. , 2004) Curator's comment: BLAST id85% Amycolatopsis orientalis (Nocardia orientalis) PCZA361.8 ORF29, dpgCに相当するentry. --- [PMID: 11752437](2001) chloroeremomycin産生株A. orientalis NRRL 18098由来dpgA-D(もともとはORFs 27-30としてリストされたもの)を、E. coliで発現・精製し、酵素活性と産物同定の実験に使用している。 DpgAはmalonyl-CoAから3,5-dihydroxyphenylacetyl-CoA(DPA-CoA)とCoASHを産生することがHPLC解析で確認された。DPA-CoAはかろうじて検出できる程度だが、DpgBを追加すると劇的に産生促進された。 DpgA/DpgBの反応にDpgCを追加したときと、合成DPA-CoAとDpgCを反応させたときに、3,5-dihydroxyphenylglyoxylateの産生とCoASHの放出が見られた。 よってDpgCは、DPA-CoA → 3,5-dihydroxyphenylglyoxylateへの変換をする。 DpgCは嫌気下で活性を示さなかったのでoxygenaseであると示唆されたが、有機cofactorや金属イオンとの結合は見られなかった。 --- [PMID: 15380180](2004) DpgCによるDPA-CoA → 3,5-dihydroxyphenylglyoxylate (DPGx)への変換メカニズムをさらに調べている。DpgCは酸素移動過程によりthioester切断を媒介する1,2-dioxygenaseであることを確立している。 ACC R4SZ98 PmId PMID 24884615: Complete genome sequence and comparative genomic analyses of the vancomycin-producing Amycolatopsis orientalis. (BMC Genomics. , 2014) Curator's comment: BLAST id75% Amycolatopsis orientalis HCCB10007_(AORI_1504) vancomycinの大量産生に使用されているA. orientalis ATCC 43491由来工業用菌株HCCB10007の完全ゲノムシークエンス。そこからvcm cluster(AORI_1471-1505)を同定し、いくつかの遺伝子のmutantsを作製してin vivo機能を特徴づけている。 AORI_15
- dpgD (Vanco_00350, HE589771 65235-66032, +): putative enoyl-CoA hydratase. Dpg; 2.1 modification addition of extender units; EC 4.2.1.-
  PMID 11752437: Glycopeptide antibiotic biosynthesis: enzymatic assembly of the dedicated amino acid monomer (S)-3,5-dihydroxyphenylglycine. (Proc Natl Acad Sci U S A. , 2001) Curator's comment: BLAST id86% Amycolatopsis orientalis (Nocardia orientalis) PCZA361.9 ORF30, dpgDに相当するentry. --- chloroeremomycin産生株A. orientalis NRRL 18098由来dpgA-D(もともとはORFs 27-30としてリストされたもの)を、E. coliで発現・精製し、酵素活性と産物同定の実験に使用している。 DpgAはmalonyl-CoAから3,5-dihydroxyphenylacetyl-CoA(DPA-CoA)とCoASHを産生。DPA-CoAはかろうじて検出できる程度だが、DpgBを追加すると劇的に産生促進された。DpgB単独ではmalonyl-CoAを基質として活性を持たない。DpgA/DpgBによるmalonyl-CoA利用のkcat and Km値測定あり。 DpgBの代わりにDpgDを加えてもDpgA活性に影響はなかったが、DpgA/DpgBにDpgDを加えるとさらに2倍の増加が見られた。 DpgB and DpgDは、β-hydroxy acyl-CoA基質→α,β-enoyl-CoAsへの可逆的dehydrationを触媒するcrotonase superfamilyのメンバーに似ていることから、いくつかのenoyl-CoA and β-hydroxy acyl-CoA基質でテストされた。crotonyl- and β-methylcrotonyl-CoAでのhydratase活性が検出されたが、kcat値が低かったのでこれらは生理学的基質ではない。Dpg生合成では逆反応のdehydratasesとして働き、DPA-SR(R = DpgA or CoA)へのaromatizationを促進するのかもしれない。 ACC R4T068 PmId PMID 24884615: Complete genome sequence and comparative genomic analyses of the vancomycin-producing Amycolatopsis orientalis. (BMC Genomics. , 2014) Curator's comment: BLAST id89% Amycolatopsis orientalis HCCB10007_(AORI_1505) vancomycinの大量産生に使用されているA. orientalis ATCC 43491由来工業用菌株HCCB10007の完全ゲノムシークエンス。そこからvcm cluster(AORI_1471-1505)を同定し、いくつかの遺伝子のmutantsを作製してin vivo機能を特徴づけている。 AORI_1505(dpgD): Dehydration protein このORFに関しては配列解析のみ。 Figure 5ではL-Dpg合成に割り当てられている。
- ald (Vanco_00360, HE589771 66328-67422, +): putative phospho-2-dehydro-3-deoxyheptonate aldolase putative 3-deoxy-D-arabino-heptulosonate 7-phosphate synthase putative DAHP synthase. Bht Hpg Dpg; 2.1 modification addition of extender units

PKS Type: A: NRPS, B: other, C: TypeIII
Starter Unit: C: malonyl-CoA
Chain Length: C: 4
Sugar Unit: L-vancosamine-1,2-glucose
Classification: Glycopeptide(vancomycin-type)
Activity: Antibacterial
Composition: C66H75Cl2N9O24, Vancomycin

References
Tandem action of glycosyltransferases in the maturation of vancomycin and teicoplanin aglycones: novel glycopeptides. Losey HC, Peczuh MW, Chen Z, Eggert US, Dong SD, Pelczer I, Kahne D, Walsh CT. Biochemistry. 40 (2001) 4745-55, PMID 11294642
Incorporation of glucose analogs by GtfE and GtfD from the vancomycin biosynthetic pathway to generate variant glycopeptides. Losey HC, Jiang J, Biggins JB, Oberthur M, Ye XY, Dong SD, Kahne D, Thorson JS, Walsh CT. Chem Biol. 9 (2002) 1305-14, PMID 12498883
Vancomycin assembly: nature's way. Hubbard BK, Walsh CT. Angew Chem Int Ed Engl. 42 (2003) 730-65, PMID 12596194
Crystal structure of vancosaminyltransferase GtfD from the vancomycin biosynthetic pathway: interactions with acceptor and nucleotide ligands. Mulichak AM, Lu W, Losey HC, Walsh CT, Garavito RM. Biochemistry. 43 (2004) 5170-80, PMID 15122882
A systematic investigation of the synthetic utility of glycopeptide glycosyltransferases. Oberthur M, Leimkuhler C, Kruger RG, Lu W, Walsh CT, Kahne D. J Am Chem Soc. 127 (2005) 10747-52, PMID 16045364
Exploiting the reversibility of natural product glycosyltransferase-catalyzed reactions. Zhang C, Griffith BR, Fu Q, Albermann C, Fu X, Lee IK, Li L, Thorson JS. Science. 313 (2006) 1291-4, PMID 16946071
Chapter 18. Molecular genetic approaches to analyze glycopeptide biosynthesis. Wohlleben W, Stegmann E, Sussmuth RD. Methods Enzymol. 458 (2009) 459-86, PMID 19374994
Function of MbtH homologs in nonribosomal peptide biosynthesis and applications in secondary metabolite discovery. Baltz RH. J Ind Microbiol Biotechnol. 38 (2011) 1747-60, PMID 21826462
Role of MbtH-like proteins in the adenylation of tyrosine during aminocoumarin and vancomycin biosynthesis. Boll B, Taubitz T, Heide L. J Biol Chem. 286 (2011) 36281-90, PMID 21890635
Glycopeptide antibiotic biosynthesis. Yim G, Thaker MN, Koteva K, Wright G. J Antibiot (Tokyo). 67 (2014) 31-41, PMID 24220108
Bis-chlorination of a hexapeptide-PCP conjugate by the halogenase involved in vancomycin biosynthesis. Schmartz PC, Zerbe K, Abou-Hadeed K, Robinson JA. Org Biomol Chem. 12 (2014) 5574-7, PMID 24756572
Enzymatic glycosylation of vancomycin aglycon: completion of a total synthesis of vancomycin and N- and C-terminus substituent effects of the aglycon substrate. Nakayama A, Okano A, Feng Y, Collins JC, Collins KC, Walsh CT, Boger DL. Org Lett. 16 (2014) 3572-5, PMID 24954524
Understanding the crucial interactions between Cytochrome P450s and non-ribosomal peptide synthetases during glycopeptide antibiotic biosynthesis. Peschke M, Gonsior M, Sussmuth RD, Cryle MJ. Curr Opin Struct Biol. 41 (2016) 46-53, PMID 27289043